MNXR201066: reaction in the MetaNetX namespace

Reaction: octadecanoyl-CoA + 1,2-dihexanoylglycerol = 1,2-dihexanoyl-3-octadecanoylglycerol + CoA
Mass and charge balanced.
Compounds:
- octadecanoyl-CoA (MNXM1104352; chebi:57394), C39H66N7O17P3S, charge -4, SMILES CCCCCCCCCCCCCCCCCC(=O)SCCNC(=O)CCNC(=O)[C@H](O)C(C)(C)COP(=O)([O-])OP(=O)([O-])OC[C@H]1O[C@@H](N2C=NC3=C2N=CN=C3N)[C@H](O)[C@@H]1OP(=O)([O-])[O-]
- 1,2-dihexanoylglycerol (MNXM1129742; chebi:177077), C15H28O5, charge 0, SMILES CCCCCC(=O)OCC(CO)OC(=O)CCCCC
- 1,2-dihexanoyl-3-octadecanoylglycerol (MNXM1129745; chebi:177080), C33H62O6, charge 0, SMILES CCCCCCCCCCCCCCCCCC(=O)OCC(COC(=O)CCCCC)OC(=O)CCCCC
- CoA (MNXM727276; chebi:57287), C21H32N7O16P3S, charge -4, SMILES CC(C)(COP(=O)([O-])OP(=O)([O-])OC[C@H]1O[C@@H](N2C=NC3=C2N=CN=C3N)[C@H](O)[C@@H]1OP(=O)([O-])[O-])[C@@H](O)C(=O)NCCC(=O)NCCS

The same reaction in each source database:
- Rhea 68204: 1,2-dihexanoylglycerol + octadecanoyl-CoA = 1,2-dihexanoyl-3-octadecanoylglycerol + CoA
